Relations of Homo sapiens ITGB5 in Comparative Toxicogenomics Database, through Pathway Commons
Pathway Commons computed the links between genes from records about chemicals. Many just mean that two genes share a chemical or a treatment in the cited papers.

ITGB5 changes the state of TGFBI [PMID 27287417, 29042256].
ITGB5 has its expression controlled by INS [PMID 28628672]; NAT10 [PMID 35877022]; NOG [PMID 27188386]; PPARG [PMID 16197558]; TGFB1 [PMID 30165855]; TNF.
ITGB5 is affected by 17beta-estradiol [PMID 30165855]; 2-methylcholine [PMID 21179406]; 3,3',5-triiodo-L-thyronine [PMID 23397585]; 3-isobutyl-1-methyl-7H-xanthine [PMID 28628672]; 3-methylcholanthrene [PMID 23397585]; 4,4'-sulfonyldiphenol [PMID 34186270]; 5-aza-2'-deoxycytidine [PMID 23300844]; 6-propyl-2-thiouracil [PMID 23397585, 24780913, 30047161]; Arsenic [PMID 25304211]; Bisphenol B [PMID 34186270]; Copper [PMID 24690739, 30911355]; Glyphosate [PMID 31295307]; Iopanoic acid [PMID 23397585]; Lactic Acid [PMID 30851411]; Manganese [PMID 17175027]; N(alpha)-methyl-L-tryptophan [PMID 31054353]; T-2 toxin [PMID 31863870]; acrolein [PMID 32699268]; alpha-pinene [PMID 32699268]; amiodarone [PMID 23397585]; amitrole [PMID 23397585, 30047161]; belinostat [PMID 26272509]; benzene [PMID 19162166]; benzo[a]pyrene diol epoxide I [PMID 19150397]; bisphenol A [PMID 31601247, 34186270, 34947998, 36232920].
ITGB5 is affected by bisphenol F [PMID 28628672, 34186270]; bleomycin A5 [PMID 21040473]; cadmium dichloride [PMID 23397585]; cannabinoid [PMID 31250491]; carbamazepine [PMID 25979313]; chelator [PMID 30911355]; ciglitazone [PMID 16197558]; cisplatin [PMID 23300844]; cobalt dichloride [PMID 19376846, 24386269]; colforsin daropate hydrochloride [PMID 16751804]; copper(II) sulfate [PMID 19549813]; cytarabine [PMID 21198554]; dabrafenib [PMID 29042256]; dexamethasone [PMID 28628672]; disulfiram [PMID 24690739]; dorsomorphin [PMID 27188386]; doxorubicin [PMID 29803840]; entinostat [PMID 26272509, 27188386]; enzacamene [PMID 23397585, 30597193]; ethanol [PMID 29432896]; fenvalerate [PMID 23397585]; hydrogen peroxide [PMID 12419474, 18951874]; indometacin [PMID 28628672]; isobutanol [PMID 29432896]; ivermectin [PMID 32959892].
ITGB5 is affected by manganese(II) chloride [PMID 17175027]; medroxyprogesterone acetate [PMID 18497975]; methimazole [PMID 23397585]; methoxychlor [PMID 23397585]; methylmercury compound [PMID 23397585]; methylparaben [PMID 31745603]; myclobutanil [PMID 25461557]; nickel atom [PMID 25583101]; ozone [PMID 32699268]; panobinostat [PMID 26272509, 27188386]; paracetamol [PMID 21420995]; phenylmercury acetate [PMID 26272509, 27188386]; polychlorobiphenyl [PMID 23397585]; polycyclic arene [PMID 30753342]; silicon dioxide [PMID 25351596]; sodium dichromate [PMID 17685462]; succimer [PMID 26378955]; tert-butyl hydroperoxide [PMID 12419474]; trichostatin A [PMID 24935251, 26272509, 27188386]; triclosan [PMID 30510588]; triterpene [PMID 27287417]; valproic acid [PMID 23179753, 25979313, 26272509, 27188386, 28001369]; volatile organic compound [PMID 32699268]; zoledronic acid [PMID 24714768].
ITGB5 is in a complex with ITGAV [PMID 1694173, 10537314, 11162558, 11287419, 11435317, 12297042 and 3 more].